Curated chemical-gene interactions, Comparative Toxicogenomics Database
Organism: Mus musculus

Interactions in context:
- the compound inhibits the reaction [lipopolysaccharide, Escherichia coli O111 B4 results in increased expression of CYBB mRNA] (PMID 24070585)
- the compound inhibits the reaction [lipopolysaccharide, Escherichia coli O111 B4 results in increased expression of CYBB protein] (PMID 24070585)
- [Tetrodotoxin co-treated with the compound] inhibits the reaction [lipopolysaccharide, Escherichia coli O111 B4 results in increased expression of CYBB mRNA] (PMID 24070585)
- [Tetrodotoxin co-treated with the compound] inhibits the reaction [lipopolysaccharide, Escherichia coli O111 B4 results in increased expression of CYBB protein] (PMID 24070585)
- [the compound co-treated with Tetrodotoxin] inhibits the reaction [lipopolysaccharide, Escherichia coli O111 B4 results in increased expression of SLC9A1 protein] (PMID 24070585)
- the compound inhibits the reaction [lipopolysaccharide, Escherichia coli O111 B4 results in increased expression of SLC9A1 mRNA] (PMID 24070585)
- the compound inhibits the reaction [lipopolysaccharide, Escherichia coli O111 B4 results in increased expression of SLC9A1 protein] (PMID 24070585)
- the compound inhibits the reaction [lipopolysaccharide, Escherichia coli O111 B4 results in increased secretion of TNF protein] (PMID 24070585)
- the compound promotes the reaction [Tetrodotoxin inhibits the reaction [lipopolysaccharide, Escherichia coli O111 B4 results in increased secretion of TNF protein]] (PMID 24070585)
- Tetrodotoxin promotes the reaction [the compound inhibits the reaction [lipopolysaccharide, Escherichia coli O111 B4 results in increased secretion of TNF protein]] (PMID 24070585)

Effects on cell and tissue processes:
- the compound inhibits the reaction [lipopolysaccharide, Escherichia coli O111 B4 results in increased reactive oxygen species metabolic process], in Microglia, Cell Line, Transformed (PMID 24070585)
- the compound inhibits the reaction [lipopolysaccharide, Escherichia coli O111 B4 results in increased reactive oxygen species metabolic process], in Microglia, Cells, Cultured (PMID 24070585)
- [Tetrodotoxin co-treated with the compound] inhibits the reaction [lipopolysaccharide, Escherichia coli O111 B4 results in increased reactive oxygen species metabolic process], in Microglia, Cell Line, Transformed (PMID 24070585)
- [Tetrodotoxin co-treated with the compound] inhibits the reaction [lipopolysaccharide, Escherichia coli O111 B4 results in increased reactive oxygen species metabolic process], in Microglia, Cells, Cultured (PMID 24070585)
- the compound inhibits the reaction [lipopolysaccharide, Escherichia coli O111 B4 results in increased sodium ion import across plasma membrane], in Microglia, Cell Line, Transformed (PMID 24070585)
- the compound inhibits the reaction [lipopolysaccharide, Escherichia coli O111 B4 results in increased sodium ion import across plasma membrane], in Microglia, Cells, Cultured (PMID 24070585)

Compound: cariporide (MeSH C093373)
